Relations of Homo sapiens MYH11 in Comparative Toxicogenomics Database, through Pathway Commons
This database curates links between chemicals and genes. Its gene-to-gene pairs are inferred by rule, often only because both genes are linked to the same chemical, so the cited papers may not show a direct effect.

MYH11 has its expression controlled by CALD1 [PMID 17908691]; IGF1 [PMID 17908691].
MYH11 is affected by 1-chloro-2,4-dinitrobenzene; 2,2',4,4'-Tetrabromodiphenyl ether [PMID 19095052, 31675489]; 2,3,7,8-tetrachlorodibenzodioxine [PMID 30096437]; 2,4,6-tribromophenol [PMID 31675489]; 2,4-dibromophenyl 2,4,6-tribromophenyl ether [PMID 31675489]; 3,3',5,5'-tetrabromobisphenol A [PMID 31675489]; 5-aza-2'-deoxycytidine [PMID 23300844]; Arsenic [PMID 25304211]; CGP 52608 [PMID 28238834]; Dasatinib [PMID 20579391]; S-(1,2-dichlorovinyl)-L-cysteine [PMID 35811015]; Vincristine [PMID 23649840]; aflatoxin B1 [PMID 27153756, 30157460]; all-trans-retinoic acid [PMID 16224062, 17069765]; amiodarone [PMID 19774075]; aristolochic acid A [PMID 33212167]; benzo[a]pyrene [PMID 24431215, 27901495, 30157460]; benzo[e]pyrene [PMID 30157460]; bis(2-ethylhexyl) phthalate [PMID 31163220]; bisphenol A [PMID 24586524, 25181051, 27685785, 30816183, 31675489, 32156529 and 2 more]; butanal [PMID 26079696]; cisplatin [PMID 23300844]; cyclosporin A [PMID 33631201]; decabromodiphenyl ether [PMID 31675489]; doxorubicin [PMID 29803840, 30031762].
MYH11 is affected by ethyl methanesulfonate [PMID 23649840]; ethylparaben [PMID 37690743]; lipopolysaccharide [PMID 35811015]; methapyrilene [PMID 30157460]; nickel atom [PMID 24768652, 25583101]; nifedipine [PMID 20530298]; paracetamol [PMID 26690555]; pentanal [PMID 26079696]; potassium dichromate [PMID 23718831]; silicon dioxide [PMID 23806026]; sirolimus [PMID 17908691]; testosterone [PMID 33359661]; testosterone enanthate [PMID 17440010]; triclosan [PMID 30510588]; triphenyl phosphate [PMID 28934090]; urethane [PMID 28818685].
MYH11 is in a complex with RORA.